Organism: Homo sapiens

Receptors in cell-cell communication lists:
- ESR1 (Estrogen receptor): listed by MEBOCOST, MetaLinksDB; metabolite nuclear receptor; metabolite activation; metabolite binding; score 980; PMID 9228655
- ESR2 (Estrogen receptor beta): listed by MetaLinksDB; metabolite activation; metabolite binding; score 854

Ligand: Estrone